Relations of Homo sapiens SLC3A1 in Comparative Toxicogenomics Database, through Pathway Commons
Pathway Commons computed the links between genes from records about chemicals. Many just mean that two genes share a chemical or a treatment in the cited papers.

SLC3A1 catalyses a step that precedes the step catalysed by ALB [PMID 18845132, 31400341]; KYAT1 [PMID 14978168, 18845132, 22093698].
SLC3A1 changes the state of AS3MT [PMID 18845132, 22955273, 25349987]; BMF [PMID 18845132, 25321483]; CXCL8 [PMID 14572605, 18845132]; EP300 [PMID 18845132, 25321483]; FUS [PMID 18845132, 31585128]; HDAC8 [PMID 18845132, 25321483]; MMP2 [PMID 18845132, 21195159]; PTK2 [PMID 18845132, 21215776]; SP3 [PMID 18845132, 25321483]; STAT3 [PMID 18845132, 25321483]; TIA1 [PMID 18845132, 31585128]; TP53 [PMID 17100737, 18845132, 21515331]; TUBA4A [PMID 18845132, 31585128]; XPA [PMID 15265038, 18845132].
SLC3A1 has its expression controlled by NOG [PMID 27188386].
SLC3A1 is affected by 17alpha-ethynylestradiol [PMID 18936297, 20170705, 23129252, 26865667]; 17beta-estradiol [PMID 18692832, 20660070]; 2,3,7,8-tetrachlorodibenzodioxine [PMID 20106945, 21632981, 22298810, 28922406]; CGP 52608 [PMID 28238834]; N(alpha)-methyl-L-tryptophan [PMID 31054353]; O-methyleugenol [PMID 32234424]; aflatoxin B1 [PMID 27153756]; benzo[a]pyrene [PMID 27901495]; bisphenol A [PMID 20170705, 29275510, 31601247, 33221593]; cyclosporin A [PMID 19770486, 24907557, 27989131]; dorsomorphin [PMID 27188386]; entinostat [PMID 27188386]; genistein [PMID 26865667]; p-chloromercuribenzoic acid [PMID 27188386]; paracetamol [PMID 21420995]; phenobarbital [PMID 19084549, 19482888]; phenylmercury acetate [PMID 26272509, 27188386]; progesterone [PMID 18692832, 20660070]; rifampicin [PMID 27199754]; silicon dioxide [PMID 25895662]; sodium arsenite [PMID 34032870, 37682722]; zoledronic acid [PMID 24714768].
SLC3A1 is in a complex with RORA.